MNXR173599: 2-dehydro-L-idonate:NADP+ 5-oxidoreductase

Reaction: H(+) (MNXM1) + NADPH (MNXM738702) + 2,5-didehydro-D-gluconate (MNXM936) = 2-dehydro-D-galactonate (MNXM34979) + NADP(+) (MNXM5)
Mass and charge balanced.
EC numbers: 1.1.1.274 (2,5-didehydrogluconate reductase (2-dehydro-D-gluconate-forming))

The same reaction in each source database:
- ModelSEED rxn15833 (2-dehydro-L-idonate:NADP+ 5-oxidoreductase; R08878): NADP + 2-Dehydro-D-galactonate = NADPH + H+ + 2,5-diketo-D-gluconate
